Organism: Homo sapiens

Complexes listed under this subunit:
[this subunit], ACD [PDB; PDB:7tre]
B2R5B3, B4DR52, [this subunit], ACD, POT1 [PDB; PDB:7qxs, PDB:7qxb]
B2R5B3, B4DR52, [this subunit], ACD [PDB; PDB:9qay, PDB:9qaz, PDB:7qxa, PDB:9qax]
Telomerase catalytic core complex: [this subunit] x2 [ComplexPortal; PMID 22057212, 14755292, 19701182, 11432839]

Subunit: TERT